EC 1.14.99.52: L-cysteinyl-L-histidinylsulfoxide synthase

Class: Oxidoreductases (EC 1.-.-.-) > Acting on paired donors, with incorporation or reduction of molecular oxygen. The oxygen incorporated need not be derived from O2 (EC 1.14.-.-) > Miscellaneous (EC 1.14.99.-)
Reaction catalysed:
- L-histidine + L-cysteine + O2 = L-alanin-3-yl L-histidin-5-yl sulfoxide + H2O
Rhea reactions: L-histidine + L-cysteine + O2 = L-alanin-3-yl L-histidin-5-yl sulfoxide + H2O (RHEA:42676)
Comments:
- The enzyme participates in ovothiol biosynthesis.
- It also has some activity as EC 1.13.11.20, and can perform the reaction of EC 1.14.99.50.
